UMP biosynthesis via de novo pathway in Solidesulfovibrio magneticus (strain ATCC 700980 / DSM 13731 / RS-1) (Desulfovibrio magneticus)

Class: Pyrimidine metabolism

Sub-pathway: (S)-dihydroorotate from bicarbonate
Step 1 of 3: Carbamoyl phosphate synthase small chain, gene carA (DMR_20320), UniProt C4XRH8, EC 6.3.5.5
  hydrogencarbonate + L-glutamine + 2 ATP + H2O = carbamoyl phosphate + L-glutamate + 2 ADP + phosphate + 2 H(+) [RHEA:18633]
  L-glutamine + H2O = L-glutamate + NH4(+) [RHEA:15889]
  Function: Small subunit of the glutamine-dependent carbamoyl phosphate synthetase (CPSase). CPSase catalyzes the formation of carbamoyl phosphate from the ammonia moiety of glutamine, carbonate, and phosphate donated by ATP, constituting the first step of 2 biosynthetic pathways, one leading to arginine and/or urea and the other to pyrimidine nucleotides. The small subunit (glutamine amidotransferase) binds and cleaves glutamine to supply the large subunit with the substrate ammonia.
  Evidence for the pathway: by sequence model

Sub-pathway: orotate from (S)-dihydroorotate (NAD(+) route)
Step 1 of 1: Dihydroorotate dehydrogenase B (NAD(+)), catalytic subunit, gene pyrD (DMR_16260), UniProt C4XPD6, EC 1.3.1.14
  (S)-dihydroorotate + NAD(+) = orotate + NADH + H(+) [RHEA:13513]
  Cofactors: FMN
  Location: Cytoplasm
